MNXR108913: R04479

Reaction: 2 H(+) (MNXM1) + (1-Ribosylimidazole)-4-acetate (MNXM57188) + phosphate (MNXM9) = 1-(5-Phosphoribosyl)imidazole-4-acetate (MNXM734509) + H2O (WATER)
Mass and charge balanced.
Compounds:
- H(+) (MNXM1; mnx:PROTON), H, charge 1, SMILES [H+]
- (1-Ribosylimidazole)-4-acetate (MNXM57188; chebi:141), C10H14N2O6, charge 0, SMILES O=C(O)CC1=CN([C@@H]2O[C@H](CO)[C@@H](O)[C@H]2O)C=N1
- phosphate (MNXM9; chebi:43474), HO4P, charge -2, SMILES [H]OP(=O)([O-])[O-]
- 1-(5-Phosphoribosyl)imidazole-4-acetate (MNXM734509; keggC:C04437), C10H15N2O9P, charge 0, SMILES O=C(O)CC1=CN([C@@H]2O[C@H](COP(=O)(O)O)[C@@H](O)[C@H]2O)C=N1
- H2O (WATER; mnx:WATER), H2O, charge 0, SMILES [H]O[H]

The same reaction in each source database:
- KEGG R04479: 1-(5-Phosphoribosyl)imidazole-4-acetate + H2O <=> (1-Ribosylimidazole)-4-acetate + Orthophosphate
- ModelSEED rxn03090 (R04479): H2O + 1-(5-Phosphoribosyl)imidazole-4-acetate = Phosphate + (1-Ribosylimidazole)-4-acetate
